MTTP: pathway-derived functional interactions
Reactome functional interaction network. Organism: Homo sapiens.

- MTTP acts on [activation] APOA1, APOA2, APOA4.
- MTTP is acted on by [expression control] EP300, JUND.
- MTTP is functionally linked, without direction, to [activation, catalysis, inhibition] APOB.
- MTTP is functionally linked, without direction, to [same complex, same reaction] P4HB.